# EDS1-SAG101 complex, variant EDS1
Organism: Arabidopsis thaliana
Complex Portal accession: CPX-1321
Assembly: Heterodimer

Functions in basal disease resistance and resistance (R) gene-mediated effector triggered immunity (ETI), regulates accumulation of the hormone salicylic acid (SA) which is a necessary component of systemic immunity. Part of a family of systemic immunity complexes: EDS1-PAD4 complexes (CPX-1324 & CPX-1618) alone are sufficient for basal resistance, partly mediated via SA. EDS1-SAG101 complexes (this complex & CPX-1617) contribute to basal and TIR-NB-LRR-type R gene-triggered resistance in the absence of PAD4. Loss of SAG101 can be compensated for by the presence of PAD4 in both resistance responses. EDS1-PAD4-SAG101 complexes (CPX-1325 & CPX-1619) are required for resistance signalling against turnip crinkle virus.

Properties: Two isoforms of EDS1 (Q9SU71 and Q9SU72) interact with PAD4 and function redundantly in pathogen defense. EDS1 Glu466 is crucial for the EDS1-PAD4 interaction. Heterodimer with juxtaposed N-terminal alpha/beta hydrolase and C-terminal alpha-helical EP domains align via a large conserved interface. EDS1 N-terminal lipase-like domain alone is insufficient for resistance signalling. EDS1 and SAG101 N-terminal interface residues mediate heterodimer formation. On one face of the EDS1-SAG101 complex, long (18–28 residues) alpha helices bridging the N- and C-terminal domains form a helical groove in the heterodimer, which might serve as an interaction platform for other proteins through helix-helix packing. On the opposing face, the EDS1-SAG101 heterodimer creates a large cavity between the EP domains. EP domains of EDS1 and SAG101 participate in heterodimer fomation through a large interface of ~2,100 A^2 in which ~1,400 A^2 and ~700 A^2 of the solvent-accessible surface are buried between the lipase-like and EP domains, respectively. Although the alpha/beta hydrolase topology of all three proteins is evolutionary conserved this complex appear to be catalytically inactive.

Gene Ontology: systemic acquired resistance, salicylic acid mediated signaling pathway (GO:0009862); nucleus (GO:0005634); plant-type hypersensitive response (GO:0009626); EDS1 disease-resistance complex (GO:0106093)

Components:
- SAG101 (Senescence-associated carboxylesterase 101, UniProt Q4F883), 1 copy
- EDS1 (Protein EDS1, UniProt Q9SU72), 1 copy

PDB structures: 7xjp
EMDB maps: EMD-33233
Evidence: physical interaction evidence used in manual assertion (ECO:0000353); wwpdb:4nfu
References: PMID 21434927, PMID 21301097, PMID 24331460